Organism: Homo sapiens
Source: CollecTRI
Content: signed transcription factor to target gene interactions collected from curated and text-mined resources

Activated targets (1):
- POU5F1 (POU class 5 homeobox 1): ExTRI, GEREDB, NTNU curated, SIGNOR, TRRUST; PMID 20953172

Transcription factor: PRDM14 (PR/SET domain 14)
